Organism: Homo sapiens
Source: DisGeNet, disease

Members (99):
ABAT, ABCC2, ACAT1, ACHE, ADORA2A, ADRA1B, AGT, ALAD, ALPL, APEX1, APOE, ATP7A, BCHE, BDNF, CAT, CCK, CDKL5, CHAT, CHRM1, CHRNA3, CHRNA4, CHRNA5, CHRNA7, CHRNB4, CLU, CNNM2, CNR1, CRH, CYP11A1, DRD1, DRD2, DRD3, FAAH, FGF2, FOS, FOXG1, GABRA5, GAD2, GAMT, GHRL, GNB3, GRIK1, HCN1, HTR1A, HTR1B, IDH2, IFNB1, IL1B, IL6, IMPA1
INS, KCNA2, KCNJ11, KCNQ2, LEP, LETM1, MECP2, MIB1, MPDZ, MT3, NGF, NGFR, NOS1, NOS2, NPY, NRP2, OPRK1, OPRM1, OXT, PAM, PDYN, PIGM, PLPPR1, PNKP, POLG, POMC, PRKCD, PTGS2, PVALB, RBFOX1, REST, SIGMAR1, SLC12A5, SLC17A7, SLC1A1, SLC2A1, SLC30A1, SLC6A1, SLC6A2, SLC8A1, SLC8A3, SOD2, SST, SSTR2, SYN2, TCF4, TRH, TSC1, TSC2

Category: Seizures, Clonic